SynGO synapse annotation of Tsc2
Organism: Rattus norvegicus
Type: Gene Ontology causal activity model
Rationale: FIGURE 1 Tsc2 mutation suppresses dendritic spine synapse formation. (a) Images of dendrites from wild-type (top) and Tsc2+/- (bottom) pyramidal neurons in hippocampal culture. Neurons were transfected with EGFP and immunostained with anti-vGlut1 antibody. Scale bar, 10μm. (b, c) Cumulative probability plots of protrusion width and length shown in (a). Tsc2+/- neurons showed a decrease in protrusion width (D = 0.2515, P < 0.001) and an increase in protrusion length (D = 0.4127, P < 0.001) compared with WT neurons (Kolmogorov-Smirnov test). (d) Densities of vGlut1-positive spine synapses in WT and Tsc2+/- neurons (***P < 0.001, unpaired, two-tailed t-test). (e) Percentage of spine synapses in WT and Tsc2+/- neurons (***P < 0.001, unpaired, two-tailed t-test). For each experiment (a-e), a total of 1,060/15/5 (WT) and 1,007/15/5 (Tsc2+/-) protrusions/neurons/experiments were analysed, respectively. (f) Representative DiI-labelled dendrites of hippocampal CA1 neurons from WT and Tsc2+/- rats. Scale bar, 10μm. (g, h) Cumulative probability plots of the protrusion width (g) and length (h) shown in (f). Tsc2+/- neurons showed a decrease in the protrusion width (D = 0.2950, P < 0.001) and an increase in the protrusion length (D = 0.2256, P < 0.001) compared with WT neurons (n = 1,001/12/6 (WT) and 1,034/12/6 (Tsc2+/-) protrusions/neurons/experiments (Kolmogorov-Smirnov test).. Experimental description: Primary culture and transfection of hippocampal neurons from Tsc2+/- and WT littermates (E20) Cultured hippocampal neurons 13/11/2017 PIM - Species of overexpressed protein is not stated in the paper. Authors were contacted ([e-mail address], dd 13/11/2017). Authors responded: "Dear Dr. van Nierop, We are sorry we forgot to describe the species. We used rat rheb cDNA in that paper. Best regards, Kanato" - Rat species was selected based on the species of the overexpressed protein.

Annotated activities:
1. activity of Tsc2 [cell-based assay, confocal microscopy, over expression analysis: PMID 24889507]
   part of: regulation of postsynapse organization (occurs in glutamatergic synapse (part of hippocampal formation)) [PMID 24889507]

Gene products: Tsc2